Flu-CCL3
Type: peptide

Targets:
- CCR1 [CCR1] (agonist, full agonist; pKi 7.1; human; PMID 11170631)
- CCR5 [CCR5] (agonist, full agonist; pKi 7.6; human; PMID 11170631)